Measured equilibrium constants and enthalpies of enzyme-catalysed reactions
AMP(aq) + H2O(l) = adenine(aq) + D-ribose 5-phosphate(aq)
  DeWolf W.E.; Emig F.A.; Schramm V.L.; Biochemistry; 25 4132 (1986). Method: HPLC. Buffer: triethanolamine (0.1 mol dm-3) + HCl.
  - K' 170, T 303.15 K, pH 8, rating B

Thermodynamics of the reactions of AMP nucleosidase (EC 3.2.2.4), NIST TECRDB.